Glutamate (made or released through SLC1A6+GLS2)
Organism: Homo sapiens

Receptors in cell-cell communication lists:
- GRIA1 (Glutamate receptor 1): listed by CellPhoneDB v5; Signaling by Glutamate; ligand-receptor
- GRIA2 (Glutamate receptor 2): listed by CellPhoneDB v5; Signaling by Glutamate; ligand-receptor
- GRIA3 (Glutamate receptor 3): listed by CellPhoneDB v5; Signaling by Glutamate; ligand-receptor
- GRIA4 (Glutamate receptor 4): listed by CellPhoneDB v5; Signaling by Glutamate; ligand-receptor
- GRIK1 (Glutamate receptor ionotropic, kainate 1): listed by CellPhoneDB v5; Signaling by Glutamate; ligand-receptor
- GRIK1+GRIK4: listed by CellPhoneDB v5; Signaling by Glutamate; ligand-receptor
- GRIK1+GRIK5: listed by CellPhoneDB v5; Signaling by Glutamate; ligand-receptor
- GRIK2 (Glutamate receptor ionotropic, kainate 2): listed by CellPhoneDB v5; Signaling by Glutamate; ligand-receptor
- GRIK2+GRIK4: listed by CellPhoneDB v5; Signaling by Glutamate; ligand-receptor
- GRIK2+GRIK5: listed by CellPhoneDB v5; Signaling by Glutamate; ligand-receptor
- GRIK3 (Glutamate receptor ionotropic, kainate 3): listed by CellPhoneDB v5; Signaling by Glutamate; ligand-receptor
- GRIK3+GRIK4: listed by CellPhoneDB v5; Signaling by Glutamate; ligand-receptor
- GRIK3+GRIK5: listed by CellPhoneDB v5; Signaling by Glutamate; ligand-receptor
- GRIN1+GRIN2A: listed by CellPhoneDB v5; Signaling by Glutamate; ligand-receptor
- GRIN1+GRIN2B: listed by CellPhoneDB v5; Signaling by Glutamate; ligand-receptor
- GRIN1+GRIN2C: listed by CellPhoneDB v5; Signaling by Glutamate; ligand-receptor
- GRIN1+GRIN2D: listed by CellPhoneDB v5; Signaling by Glutamate; ligand-receptor
- GRM1 (Metabotropic glutamate receptor 1): listed by CellPhoneDB v5; Signaling by Glutamate; ligand-receptor
- GRM2 (Metabotropic glutamate receptor 2): listed by CellPhoneDB v5; Signaling by Glutamate; ligand-receptor
- GRM3 (Metabotropic glutamate receptor 3): listed by CellPhoneDB v5; Signaling by Glutamate; ligand-receptor
- GRM4 (Metabotropic glutamate receptor 4): listed by CellPhoneDB v5; Signaling by Glutamate; ligand-receptor
- GRM5 (Metabotropic glutamate receptor 5): listed by CellPhoneDB v5; Signaling by Glutamate; ligand-receptor
- GRM6 (Metabotropic glutamate receptor 6): listed by CellPhoneDB v5; Signaling by Glutamate; ligand-receptor
- GRM7 (Metabotropic glutamate receptor 7): listed by CellPhoneDB v5; Signaling by Glutamate; ligand-receptor
- GRM8 (Metabotropic glutamate receptor 8): listed by CellPhoneDB v5; Signaling by Glutamate; ligand-receptor